An enzyme

[Reaction]
* threo-3-hydroxy-L-aspartate = oxaloacetate + NH3

[Reactions in KEGG]
* threo-3-Hydroxy-L-aspartate <=> Oxaloacetate + Ammonia (R05758)

[Substrates]
* threo-3-hydroxy-L-aspartate

[Products]
* oxaloacetate; NH3

The enzyme described above: threo-3-hydroxy-L-aspartate ammonia-lyase
EC 4.3.1.16
Class: Lyases > Carbon-nitrogen lyases > Ammonia-lyases
Systematic name: threo-3-hydroxy-L-aspartate ammonia-lyase (oxaloacetate-forming)
Also called: L-threo-3-hydroxyaspartate dehydratase; threo-3-hydroxyaspartate ammonia-lyase

[Comment]
* A pyridoxal-phosphate protein. The enzyme, purified from the bacterium Pseudomonas sp. T62, is highly specific, and does not accept any other stereoisomer of 3-hydroxyaspartate. Different from EC 4.3.1.20, erythro-3-hydroxy-L-aspartate ammonia-lyase and EC 4.3.1.27, threo-3-hydroxy-D-aspartate ammonia-lyase. Requires a divalent cation such as Mn2+, Mg2+, or Ca2+.

[Orthologs]
* threo-3-hydroxy-L-aspartate ammonia-lyase (thadh, K22589): budding yeast SRY1

[History]
* EC 4.3.1.16 created 2001, modified 2011

[References]
* Wada M et al. Purification and characterization of a novel enzyme, L-threo-3-hydroxyaspartate dehydratase, from Pseudomonas sp. T62. FEMS Microbiol Lett 179:147-51 (1999) PMID:10481099
